Reaction: diphosphate + (3E,7E)-dolabella-3,7-dien-18-ol = (2E,6E,10E)-geranylgeranyl diphosphate + H2O
Mass and charge balanced.
Compounds:
- diphosphate (MNXM11; chebi:33019), HO7P2, charge -3, SMILES [H]OP(=O)([O-])OP(=O)([O-])[O-]
- (3E,7E)-dolabella-3,7-dien-18-ol (MNXM745318; chebi:137565), C20H34O, charge 0, SMILES C/C1=C\C[C@@]2(C)CC[C@@H](C(C)(C)O)[C@@H]2CC/C(C)=C/CC1
- (2E,6E,10E)-geranylgeranyl diphosphate (MNXM728266; chebi:58756), C20H33O7P2, charge -3, SMILES CC(C)=CCC/C(C)=C/CC/C(C)=C/CC/C(C)=C/COP(=O)([O-])OP(=O)([O-])[O-]
- H2O (WATER; mnx:WATER), H2O, charge 0, SMILES [H]O[H]

The same reaction in each source database:
- KEGG: Geranylgeranyl diphosphate + H2O <=> (3E,7E)-Dolabella-3,7-dien-18-ol + Diphosphate
- MetaCyc: geranylgeranyl diphosphate + H2O => (3E,7E)-dolabella-3,7-dien-18-ol + diphosphate
- Rhea: (2E,6E,10E)-geranylgeranyl diphosphate + H2O = (3E,7E)-dolabella-3,7-dien-18-ol + diphosphate
- ModelSEED: H2O + Geranylgeranyl diphosphate = PPi + H+ + (3E,7E)-dolabella-3,7-dien-18-ol

Names: geranylgeranyl-diphosphate diphosphate-lyase [cyclizing, (3E,7E)-dolabella-3,7-dien-18-ol-forming]; dolabella-3,7-dien-18-ol synthase
EC numbers: 4.2.3.167 (dolabella-3,7-dien-18-ol synthase)
Source identifiers: KEGG R11832, MetaCyc RXN-18811, Rhea 16345, ModelSEED rxn45771
MetaNetX MNXR165797
